EC 3.4.13.9: Xaa-Pro dipeptidase (BRENDA) (part 4 of 7)
Reaction: hydrolysis of Xaa-/-Pro dipeptides; also acts on aminoacyl-hydroxyproline analogs. No action on Pro-Pro

Protein in Pyrococcus furiosus: studied in [Ghosh 1998, Willingham 2001, Du 2005, Lupi 2008, Theriot 2009]; pepQ (P81535) [Maher 2004, Theriot 2010b, Are 2018]
Reaction and mechanism in Pyrococcus furiosus: hydrolysis of Xaa-/-Pro dipeptides; also acts on aminoacyl-hydroxyproline analogs. No action on Pro-Pro (catalytic mechanism and active site structure) [Lupi 2008]; hydrolysis of Xaa-/-Pro dipeptides; also acts on aminoacyl-hydroxyamine analogues. No action on Pro-Pro (mechanism of substrate specificity and catalysis, detailed overview) [Theriot 2009]
Natural substrates and products in Pyrococcus furiosus: prolidases are specific for dipeptides with proline in the trans configuration in the P1' position and nonpolar residues in the P1 position [Theriot 2009]
Substrates and products in Pyrococcus furiosus: L-Ala-Pro + H2O -> L-Ala + Pro [Ghosh 1998]; L-Phe-Pro + H2O -> L-Phe + Pro [Ghosh 1998]; L-Val-Pro + H2O -> L-Val + Pro [Ghosh 1998]; Leu-Pro + H2O -> Leu + Pro [Ghosh 1998, Theriot 2010b]; Met-Pro + H2O -> Met + Pro [Ghosh 1998, Theriot 2009, Theriot 2010b, Are 2018]; Xaa-Pro + H2O -> Xaa + Pro [Maher 2004]; L-Met-L-Pro -> L-Met + L-Pro [Du 2005]; Gly-Pro + H2O -> Gly + Pro [Lupi 2008, Theriot 2010b]; Pfprol has a narrow substrate specificity, only hydrolyzing dipeptides with a proline in the C-terminus and nonpolar amino acids, Leu, Met, Val, Phe, or Ala, in the N-terminal position. Pfprol cannot cleave dipeptides with proline in the N-terminus. Substrate binding, structure-function relationship, overview. No activity on organophosphorus nerve agents sarin, cyclosarin, and soman, but with diisopropyl phosphorofluoridate [Theriot 2009]; 4-nitrophenyl soman + H2O -> ? [Theriot 2010b]; Ala-Pro + H2O -> Ala + Pro [Theriot 2010b]; Arg-Pro + H2O -> Arg + Pro [Theriot 2010b]; Met-Pro + H2O -> Met + Pro (preferred substrate of wild-type and mutant enzymes) [Theriot 2010b]; Phe-Pro + H2O -> Phe + Pro [Theriot 2010b]; Pro-Ala + H2O -> Pro + Ala [Theriot 2010b]; Met-Ala-Ala + H2O -> Met + Ala-Ala [Are 2018]; Met-Pro-Ala + H2O -> Met + Pro-Ala [Are 2018]
Metals and ions in Pyrococcus furiosus: Co2+ (requires Co2+ in addition to one cobalt atom bound per subunit) [Ghosh 1998]; Mn2+ (Co2+ can be replaced by Mn2+) [Ghosh 1998]; Cobalt (2 atoms per subunit are required for optimum activity) [Willingham 2001]; Co2+ (dinuclear metal cluster in the active site, binding of 2 Co2+ per subunit) [Maher 2004]; Zn2+ (2 Zn2+ bound to the subunit in the crystallized enzyme only replacing the Co2+ ions, binding structure via 5 coordinates) [Maher 2004]; Co2+ (one Co-bound dinuclear metal cluster per monomer, Co1 is the tight binding, Co2 the loose binding metal center. Wild-type exhibits maximal activity in presence of 0.5 mM Co2+, less than 20% residual activity with 10 mM Co2+) [Du 2005]; Co2+ (metalloenzyme, required for activity, a homodimer having one Co-bound dinuclear metal cluster per monomer with one tightly bound Co1 and one loosely bound Co2 cobalt site, 5 amino acids that function as metal-binding residues: His284 and Glu313 solely bind to the first cobalt centre, Co1, Asp209 to the second cobalt centre, Co2, and Asp220 and Glu327 to both Co2+ ions) [Lupi 2008]; Co2+ (highly activating, one Co2+ per enzyme subunit) [Theriot 2009]; Fe2+ (best activating divalent ion) [Theriot 2009]; Mn2+ (activates) [Theriot 2009]; the enzyme contains a dinuclear metal center bridged by a water molecule or hydroxide ion. The metal cluster is essential for the activation of catalysis. It functions to activate a nucleophile for the reaction, as well as participating in substrate binding and stabilizing the transition state. The dipeptidase is maximally active with the addition of the divalent cations Co2+ and Mn2+ and it cannot be substituted with other divalent cations, i.e Mg2+, Ca2+, Fe2+, Ni2+, Cu2+, or Zn2+, under aerobic conditions [Theriot 2009]; Zn2+ (interaction with amino acid residues D209, D220, H284, E313 and E327, overview) [Theriot 2009]; Co2+ (activates) [Theriot 2010b]; Co2+ (required) [Are 2018]
Inhibitors (-) in Pyrococcus furiosus: (2S,3R)-3-amino-2-hydroxy-5-methyl-hexanoyl-proline [Maher 2004]; (2S,3R)-3-amino-2-hydroxy-5-methylhexanoyl-proline [Maher 2004]
KM in Pyrococcus furiosus: 2.8 mM for Met-Pro (native prolidase) [Ghosh 1998]; 3 mM for Leu-Pro (native prolidase) [Ghosh 1998]; 3.3 mM for Met-Pro (recombinant prolidase) [Ghosh 1998]; 4.2 mM for Val-Pro (native prolidase) [Ghosh 1998]; 8.3 mM for Ala-Pro (native prolidase) [Ghosh 1998]; 20 mM for Phe-Pro (native prolidase) [Ghosh 1998]; 5.7 mM for Met-Pro (pH 7.0, 70°C, recombinant wild-type enzyme) [Theriot 2010b]; 5.7 mM for Met-Pro (pH 7.0, 70°C, wild-type enzyme) [Theriot 2010b]; 6.4 mM for Met-Pro (pH 7.0, 35°C, wild-type enzyme) [Theriot 2010b]; 6.4 mM for Met-Pro (pH 7.0, 35°C, recombinant wild-type enzyme) [Theriot 2010b]; 6.8 mM for Met-Pro (pH 7.0, 70°C, recombinant mutant G39E) [Theriot 2010b]; 6.8 mM for Met-Pro (pH 7.0, 70°C, wild-type enzyme G39E) [Theriot 2010b]; 7.5 mM for Met-Pro (pH 7.0, 70°C, recombinant mutant R19G/G39E/K71E/S229T) [Theriot 2010b]; 7.5 mM for Met-Pro (pH 7.0, 70°C, mutant enzyme R19G/G39E/K71E/S229T) [Theriot 2010b]; 7.9 mM for Met-Pro (pH 7.0, 35°C, recombinant mutant R19G/G39E/K71E/S229T) [Theriot 2010b]; 7.9 mM for Met-Pro (pH 7.0, 35°C, mutant enzyme R19G/G39E/K71E/S229T) [Theriot 2010b]; 7.95 mM for Met-Pro (pH 7.0, 100°C, recombinant wild-type enzyme) [Theriot 2010b]; 7.95 mM for Met-Pro (pH 7.0, 100°C, wild-type enzyme) [Theriot 2010b]; 9.2 mM for Met-Pro (pH 7.0, 70°C, recombinant mutant R19G/K71E/S229T) [Theriot 2010b]; 9.2 mM for Met-Pro (pH 7.0, 70°C, mutant enzyme R19G/K71E/S229T) [Theriot 2010b]; 11.1 mM for Met-Pro (pH 7.0, 100°C, recombinant mutant R19G/G39E/K71E/S229T) [Theriot 2010b]; 11.1 mM for Met-Pro (pH 7.0, 100°C, mutant enzyme R19G/G39E/K71E/S229T) [Theriot 2010b]; 11.3 mM for Met-Pro (pH 7.0, 35°C, recombinant mutant R19G/K71E/S229T) [Theriot 2010b]; 11.3 mM for Met-Pro (pH 7.0, 35°C, mutant enzyme R19G/K71E/S229T) [Theriot 2010b]; 13 mM for Met-Pro (pH 7.0, 35°C, recombinant mutant G39E) [Theriot 2010b]; 13 mM for Met-Pro (pH 7.0, 35°C, mutant enzyme G39E) [Theriot 2010b]; 13.7 mM for Met-Pro (pH 7.0, 100°C, recombinant mutant R19G/K71E/S229T) [Theriot 2010b]; 13.7 mM for Met-Pro (pH 7.0, 100°C, mutant enzyme R19G/K71E/S229T) [Theriot 2010b]; 14.5 mM for Met-Pro (pH 7.0, 100°C, recombinant mutant G39E) [Theriot 2010b]; 14.5 mM for Met-Pro (pH 7.0, 100°C, wild-type enzyme G39E) [Theriot 2010b]; 0.91 mM for Met-Ala-Ala (pH 7.0, 97°C, recombinant wild-type) [Are 2018]; 1.8 mM for Met-Pro-Ala (pH 7.0, 97°C, recombinant wild-type) [Are 2018]; 9.8 mM for Met-Pro (pH 7.0, 97°C, recombinant wild-type) [Are 2018]
kcat in Pyrococcus furiosus: 123 s-1 for Met-Pro (pH 7.0, 35°C, wild-type enzyme) [Theriot 2010b]; 123 s-1 for Met-Pro (pH 7.0, 35°C, recombinant wild-type enzyme) [Theriot 2010b]; 167 s-1 for Met-Pro (pH 7.0, 35°C, recombinant mutant G39E) [Theriot 2010b]; 167 s-1 for Met-Pro (pH 7.0, 35°C, mutant enzyme G39E) [Theriot 2010b]; 171 s-1 for Met-Pro (pH 7.0, 35°C, recombinant mutant R19G/K71E/S229T) [Theriot 2010b]; 171 s-1 for Met-Pro (pH 7.0, 35°C, mutant enzyme R19G/K71E/S229T) [Theriot 2010b]; 173 s-1 for Met-Pro (pH 7.0, 35°C, recombinant mutant R19G/G39E/K71E/S229T) [Theriot 2010b]; 173 s-1 for Met-Pro (pH 7.0, 35°C, mutant enzyme R19G/G39E/K71E/S229T) [Theriot 2010b]; 767 s-1 for Met-Pro (pH 7.0, 70°C, recombinant wild-type enzyme) [Theriot 2010b]; 767 s-1 for Met-Pro (pH 7.0, 70°C, wild-type enzyme) [Theriot 2010b]; 1017 s-1 for Met-Pro (pH 7.0, 70°C, recombinant mutant G39E) [Theriot 2010b]; 1017 s-1 for Met-Pro (pH 7.0, 70°C, wild-type enzyme G39E) [Theriot 2010b]; 1217 s-1 for Met-Pro (pH 7.0, 70°C, recombinant mutant R19G/K71E/S229T) [Theriot 2010b]; 1217 s-1 for Met-Pro (pH 7.0, 70°C, mutant enzyme R19G/K71E/S229T) [Theriot 2010b]; 2104 s-1 for Met-Pro (pH 7.0, 100°C, recombinant wild-type enzyme) [Theriot 2010b]; 2104 s-1 for Met-Pro (pH 7.0, 100°C, wild-type enzyme) [Theriot 2010b]; 2416 s-1 for Met-Pro (pH 7.0, 70°C, recombinant mutant R19G/G39E/K71E/S229T) [Theriot 2010b]; 2416 s-1 for Met-Pro (pH 7.0, 70°C, mutant enzyme R19G/G39E/K71E/S229T) [Theriot 2010b]; 4594 s-1 for Met-Pro (pH 7.0, 100°C, wild-type enzyme G39E) [Theriot 2010b]; 6396 s-1 for Met-Pro (pH 7.0, 100°C, recombinant mutant R19G/K71E/S229T) [Theriot 2010b]; 6396 s-1 for Met-Pro (pH 7.0, 100°C, mutant enzyme R19G/K71E/S229T) [Theriot 2010b]; 6995 s-1 for Met-Pro (pH 7.0, 100°C, recombinant mutant G39E) [Theriot 2010b]; 7481 s-1 for Met-Pro (pH 7.0, 100°C, recombinant mutant R19G/G39E/K71E/S229T) [Theriot 2010b]; 7481 s-1 for Met-Pro (pH 7.0, 100°C, mutant enzyme R19G/G39E/K71E/S229T) [Theriot 2010b]; 27 s-1 for Met-Ala-Ala (pH 7.0, 97°C, recombinant wild-type) [Are 2018]; 102 s-1 for Met-Pro (pH 7.0, 97°C, recombinant wild-type) [Are 2018]; 192 s-1 for Met-Pro-Ala (pH 7.0, 97°C, recombinant wild-type) [Are 2018]
kcat/KM in Pyrococcus furiosus: 13 mM-1 s-1 for Met-Pro (pH 7.0, 35°C, recombinant mutant G39E) [Theriot 2010b]; 13 mM-1 s-1 for Met-Pro (pH 7.0, 35°C, mutant enzyme G39E) [Theriot 2010b]; 15 mM-1 s-1 for Met-Pro (pH 7.0, 35°C, recombinant mutant R19G/K71E/S229T) [Theriot 2010b]; 15 mM-1 s-1 for Met-Pro (pH 7.0, 35°C, mutant enzyme R19G/K71E/S229T) [Theriot 2010b]; 19 mM-1 s-1 for Met-Pro (pH 7.0, 35°C, recombinant wild-type enzyme) [Theriot 2010b]; 19 mM-1 s-1 for Met-Pro (pH 7.0, 35°C, wild-type enzyme) [Theriot 2010b]; 22 mM-1 s-1 for Met-Pro (pH 7.0, 35°C, recombinant mutant R19G/G39E/K71E/S229T) [Theriot 2010b]; 22 mM-1 s-1 for Met-Pro (pH 7.0, 35°C, mutant enzyme R19G/G39E/K71E/S229T) [Theriot 2010b]; 132 mM-1 s-1 for Met-Pro (pH 7.0, 70°C, recombinant mutant R19G/K71E/S229T) [Theriot 2010b]; 132 mM-1 s-1 for Met-Pro (pH 7.0, 70°C, mutant enzyme R19G/K71E/S229T) [Theriot 2010b]; 135 mM-1 s-1 for Met-Pro (pH 7.0, 70°C, recombinant wild-type enzyme) [Theriot 2010b]; 135 mM-1 s-1 for Met-Pro (pH 7.0, 70°C, wild-type enzyme) [Theriot 2010b]; 150 mM-1 s-1 for Met-Pro (pH 7.0, 70°C, recombinant mutant G39E) [Theriot 2010b]; 150 mM-1 s-1 for Met-Pro (pH 7.0, 70°C, wild-type enzyme G39E) [Theriot 2010b]; 266 mM-1 s-1 for Met-Pro (pH 7.0, 100°C, recombinant wild-type enzyme) [Theriot 2010b]; 266 mM-1 s-1 for Met-Pro (pH 7.0, 100°C, wild-type enzyme) [Theriot 2010b]; 317 mM-1 s-1 for Met-Pro (pH 7.0, 100°C, recombinant mutant G39E) [Theriot 2010b]; 317 mM-1 s-1 for Met-Pro (pH 7.0, 100°C, wild-type enzyme G39E) [Theriot 2010b]; 322 mM-1 s-1 for Met-Pro (pH 7.0, 70°C, recombinant mutant R19G/G39E/K71E/S229T) [Theriot 2010b]; 322 mM-1 s-1 for Met-Pro (pH 7.0, 70°C, mutant enzyme R19G/G39E/K71E/S229T) [Theriot 2010b]; 467 mM-1 s-1 for Met-Pro (pH 7.0, 100°C, recombinant mutant R19G/K71E/S229T) [Theriot 2010b]; 467 mM-1 s-1 for Met-Pro (pH 7.0, 100°C, mutant enzyme R19G/K71E/S229T) [Theriot 2010b]; 674 mM-1 s-1 for Met-Pro (pH 7.0, 100°C, recombinant mutant R19G/G39E/K71E/S229T) [Theriot 2010b]; 674 mM-1 s-1 for Met-Pro (pH 7.0, 100°C, mutant enzyme R19G/G39E/K71E/S229T) [Theriot 2010b]; 30 mM-1 s-1 for Met-Ala-Ala (pH 7.0, 97°C, recombinant wild-type) [Are 2018]; 107 mM-1 s-1 for Met-Pro-Ala (pH 7.0, 97°C, recombinant wild-type) [Are 2018]; 127 mM-1 s-1 for Met-Pro (pH 7.0, 97°C, recombinant wild-type) [Are 2018]
Specific activity in Pyrococcus furiosus: 630 µmol/min/mg (native enzyme) [Ghosh 1998]; 1360 µmol/min/mg (recombinant enzyme) [Ghosh 1998]; 590 µmol/min/mg (purified crystallized recombinant enzyme) [Maher 2004]; 1300 µmol/min/mg (purified noncrystallized recombinant enzyme) [Maher 2004]; 0.67 µmol/min/mg (mutant H284A, pH 7.0, 100°C) [Du 2005]; 0.73 µmol/min/mg (mutant H284L, pH 7.0, 100°C) [Du 2005]; 1.02 µmol/min/mg (mutant D209A, pH 7.0, 100°C) [Du 2005]; 1388 µmol/min/mg (wild-type, pH 7.0, 100°C) [Du 2005]; 30 µmol/min/mg (at 55°C, with organophosphorus compound substrate diisopropyl phosphorofluoridate, DFP) [Theriot 2009]
Source tissue in Pyrococcus furiosus: optimal growth at 100°C [Theriot 2009]
Variants in Pyrococcus furiosus: D209A (less than 0.1% enzymic activity, contains 0.7 Co per subunit, maximal activity with 0.5 mM Co2+, less than 20% residual activity with 10 mM Co2+) [Du 2005]; E313L (protein is highly misfolded, remains aggregated and recalcitrant during purification) [Du 2005]; E327L (no enzymic activity, contains 0.03 Co per sunbunit) [Du 2005]; H284A (less than 0.1% enzymic activity, protein is unfolded) [Du 2005]; H284L (less than 0.1% enzymic activity, contains 0.28 Co per subunit. Inhibitory effect of high Co2+-concentration is less pronounced than in wild-type) [Du 2005]; G39E (site-directed mutagenesis, the mutant shows altered kinetics and temperature profile) [Theriot 2010b]; G39E (at 35°C, 70°C and 100°C the mutant exhibits higher Vmax and kcat values than wild-type prolidase for Met-Pro. kcat/Km for Met-Pro is 70% of wild-type value at 35°C, kcat/Km for Met-Pro is 80% of wild-type value at 70°C, kcat/Km for Met-Pro is 1.2fold higher than wild-type value at 100°C. Relative specific activity towards Met-Pro at 100°C is 103% of wild-type activity. Relative specific activity towards Leu-Pro at 100°C is 85% of wild-type activity. Relative specific activity towards Phe-Pro at 100°C is 60% of wild-type activity. Relative specific activity towards Ala-Pro at 100°C is 35% of wild-type activity. Relative specific activity towards Gly-Pro at 100°C is 37% of wild-type activity. Relative specific activity towards Arg-Pro at 100°C is 132% of wild-type activity. Catalytic activity of the mutant enzyme has similar response to changes in pH as wild-type enzyme and shows optimal activity at pH 6.0, although the activity is 60% of wild-type activity) [Theriot 2010b]; the use of Pyrococcus furiosus prolidase for organophosphorus nerve agent decontamination is restricted by the fact that this enzyme displays a narrow functional temperature range. Like many other enzymes isolated from hyperthermophiles, Pyrococcus furiosus prolidase has only 50% activity at 80°C and displays little activity at temperatures below 50°C. Therefore a random-mutated Pyrococcus furiosus prolidase gene library is constructed and screened for production of mutants with increased activity at room temperature while maintaining thermostability. The mutant enzyme shows increased activity over the pH range of 57. At pH 5.0, the mutant activity is 1.6fold higher than wild-type activity, and at pH 7.0, it is 1.2fold higher than wild type [Theriot 2010b]; R19G/G39E/K71E/S229T (site-directed mutagenesis, the mutant shows altered kinetics and temperature profile) [Theriot 2010b]
Variants in Pyrococcus furiosus: R19G/G39E/K71E/S229T (mutant enzyme shows a higher activity than wild-type enzyme over a broad range of temperatures, the thermostability of the mutant enzymes is less compared to wild type. At 35°C, 70°C and 100°C the mutant exhibits higher Vmax and kcat values than wild-type prolidase for Met-Pro. kcat/Km for Met-Pro is 1.2fold higher than wild-type value at 35°C, kcat/Km for Met -Pro is 1.8fold higher than wild-type value at 70°C, kcat/Km for Met-Pro is 2.5fold higher than wild-type value at 100°C. Relative specific activity towards Met-Pro at 100°C is 143% of wild-type activity. Relative specific activity towards Leu-Pro at 100°C is 79% of wild-type activity. Relative specific activity towards Phe-Pro at 100°C is 122% of wild-type activity. Relative specific activity towards Ala-Pro at 100°C is 38% of wild-type activity. Relative specific activity towards Gly-Pro at 100°C is 10% of wild-type activity. Relative specific activity towards Arg-Pro at 100°C is 112% of wild-type activity) [Theriot 2010b]; R19G/K71E/S229 (site-directed mutagenesis, the mutant shows altered kinetics and temperature profile) [Theriot 2010b]; R19G/K71E/S229T (mutant enzyme shows a higher activity than wild-type enzyme over a broad range of temperatures, the thermostability of the mutant enzymes is less compared to wild type. At 35°C, 70°C and 100°C the mutant exhibits higher Vmax and kcat values than wild-type prolidase for Met-Pro. kcat/Km for Met-Pro is 1.1fold higher than wild-type value at 35°C, kcat/Km for Met -Pro comparable to wild-type value at 70°C, kcat/Km for Met-Pro is 2.4fold higher than wild-type value at 100°C. Relative specific activity towards Met-Pro at 100°C is 137% of wild-type activity. Relative specific activity towards Leu-Pro at 100°C is 169% of wild-type activity. Relative specific activity towards Phe-Pro at 100°C is 97% of wild-type activity. Relative specific activity towards Ala-Pro at 100°C is 95% of wild-type activity. Relative specific activity towards Gly-Pro at 100°C is 47% of wild-type activity. Relative specific activity towards Arg-Pro at 100°C is 101% of wild-type activity. Catalytic activity of the mutant enzyme has similar response to changes in pH as wild-type enzyme and shows optimal activity at pH 7.0, although the activity is 89% of wild-type activity) [Theriot 2010b]
Subunits in Pyrococcus furiosus: dimer (2 * 42000, SDS-PAGE) [Ghosh 1998]; dimer (crystal structure) [Willingham 2001]; dimer (crystal structure, 2 subunits each with 2 domains, with the C-terminal domain bearing the active site) [Maher 2004]; x * 42000, SDS-PAGE [Du 2005]; dimer (crystal structure analysis, active site analysis, overview) [Lupi 2008]; homodimer (2 * 39400, structure-function relationship, overview. The enzyme shows a pita-bread fold that encompasses a highly conserved metal center and substrate-binding pocket that is located in the enzyme's C-terminal domain) [Theriot 2009]
Molecular weight in Pyrococcus furiosus: 42000 Da (2 * 42000, SDS-PAGE) [Ghosh 1998]; 100000 Da (gel filtration) [Ghosh 1998]; 42000 Da (x * 42000, SDS-PAGE) [Du 2005]; 39400 Da (2 * 39400, structure-function relationship, overview. The enzyme shows a pita-bread fold that encompasses a highly conserved metal center and substrate-binding pocket that is located in the enzymes C-terminal domain) [Theriot 2009]
pH optimum in Pyrococcus furiosus: 7 (substrate Met-Pro) [Ghosh 1998]; 7 (with Co2+ and substrate Met-Pro) [Theriot 2009]; 6 [Theriot 2010b]; 7 (assay at) [Theriot 2010b, Are 2018]
pH range in Pyrococcus furiosus: 4-10 [Theriot 2010b]
Temperature optimum in Pyrococcus furiosus: 100 °C (substrate Met-Pro) [Ghosh 1998]; 100 °C (assay at) [Maher 2004]; 100 °C [Du 2005]; 100 °C (with Co2+ and substrate Met-Pro) [Theriot 2009]; 10-100 °C (activities of wild-type and mutant enzymes at 100°C) [Theriot 2010b]; 97 °C (assay at) [Are 2018]
Temperature range in Pyrococcus furiosus: 50-100 °C (hardly active below 50°C, optimal activity at 100°C) [Theriot 2009]; 35-100 °C (highest activities of wild-type and mutant enzymes at 100°C) [Theriot 2010b]
Thermal stability in Pyrococcus furiosus: 50 °C (little activity remaining after 6 h) [Theriot 2009]; 80 °C (loss of 50% activity after 6 h) [Theriot 2009]; 100 °C (native Pfprol shows no loss of activity after incubation for 12 h at 100°C, while the recombinant prolidase produced in Escherichia coli exhibits a 50% loss of activity after incubation for 6 h at 100°C) [Theriot 2009]; 90 °C (mutants K71E/S229T and R19G/G39E/K71E/S229T loose 50% activity after 4 and 3 h, respectively, whereas mutant G39E does not show this loss of activity until 14 h, and the wild-type enzyme retains 50% activity after 21 h) [Theriot 2010b]; 90 °C (R19G/K71E/S229T loses 50% of its activity after 4 h, R19G/G39E/K71E/S229T loses 50% of its activity after 3 h, G39E loses 50% of its activity after 14 h, wild-type enzyme loses 50% of its activity after 21 h) [Theriot 2010b]
Crystal structure in Pyrococcus furiosus: 10 mg/ml purified recombinant enzyme in 0.25 M MOPS, pH 7.0, hanging drop vapour diffusion method, 0.0025 ml with equal volume of precipitant solution containing PEG 8000 or PEG 4000, best in 0.1 M Tris-HCl, pH 8.5, 0.2 M magnesium acetate, 13-15% PEG 8000, room temperature, after 1 day cyrstals of form I appear, after 6 months crystals of form II appear, X-ray structure determination and analysis at 3.2 A and 1.95 A resolution for Form I and II, respectively, cryoprotection with solution containing 2-methyl-2,4-pentanediol [Willingham 2001]; 0.0025 ml of purified recombinant enzyme, 10 mg/ml, in 50 mM Tris-HCl, pH 8.5, 6.5-7.5% PEG 8000, 0.1 M magnesium acetate, hanging drop vapour diffusion, against 1.0 ml reservoir solution containing 13-15% PEG 8000, 0.2 M magnesium acetate, 50 mM Tris-HCl, pH 8.5, 20°C, 180 days, addition of solid (2S,3R)-3-amino-2-hydroxy-5-methyl-hexanoyl-proline and 15% 2-methyl-2,4-pentanediol for formation and crystallization of enzyme-inhibitor complex, X-ray structure determination and analysis at 2.0 A resolution of crystal form II [Maher 2004]; native enzyme and in complex with inhibitor (2S,3R)-3-amino-2-hydroxy-5-methylhexanoyl-proline. One homodimer per asymmetric unit. Each subunit has two domains, the C-terminal domain includes the catalytic site centered on a dinuclear metal cluster [Maher 2004]; enzyme with bound Zn2+ substituting Co2+ [Lupi 2008]
Cloning in Pyrococcus furiosus: expression in Escherichia coli [Ghosh 1998, Theriot 2009]; DNA and amino acid sequence determination and anaylsis [Lupi 2008]; DNA and amino acid sequence determination and analysis, expression of wild-type and mutant enzymes in Escherichia coli strain JD1 (lambdaDE3) [Theriot 2010b]
Purification in Pyrococcus furiosus: native and recombinant form [Ghosh 1998]; recombinant wild-type and mutant enzymes from Escherichia coli strain JD1 (lambdaDE3) by heat treatment at 80°C for 30 min, hydrophobic interaction chromatography, and anion exchange chromatography [Theriot 2010b]
Application in Pyrococcus furiosus: analysis (applications using prolidase to detoxify organophosphorous compounds nerve agents include its incorporation into fire-fighting foams and as biosensors for organophosphorous compound detection) [Theriot 2009]; biotechnology (the enzyme is of particular interest because it can be used in many biotechnological applications) [Theriot 2009]; degradation (prolidase is able to degrade toxic organophosphorus compounds, namely, by cleaving the P-F and P-O bonds in the nerve agents, sarin and soman. Applications using prolidase to detoxify organophosphorous nerve agents include its incorporation into fire-fighting foams and as biosensors for organophosphorous compound detection) [Theriot 2009]; food industry (prolidases are employed in the cheese-ripening process to improve cheese taste and texture) [Theriot 2009]
Names used in Pyrococcus furiosus: enzyme belongs to the methionyl amino peptidase family M24, fomerly EC 3.4.3.7 [Willingham 2001, Maher 2004]; prolidase [Willingham 2001, Maher 2004, Lupi 2008, Theriot 2009, Theriot 2010b, Are 2018]; proline-specific amino dipeptidase [Willingham 2001]; Pfprol [Maher 2004, Theriot 2009]; prolidase belongs to a subclass of metallopeptidases, that contain a dinuclear active-site metal cluster, with a smaller class of metalloenzymes known as the pita-bread enzymes [Theriot 2009]; proline iminopeptidase [Theriot 2009]; M24B peptidase [Are 2018]; PepQ [Are 2018]; Pf-peptidase [Are 2018]; X-Pro dipeptidase [Are 2018]; Xaa-Pro dipeptidase [Are 2018]

Protein in Lactococcus lactis: pepQ (A8WBX8) (gene pepQ; gene pepQ) [Yang 2008]; studied in [Zhang 2009, Theriot 2009, Hu 2009]
Substrates and products in Lactococcus lactis: Arg-Pro + H2O -> Arg + Pro (the substrate Leu-Pro is preferred with cofactor zinc, whereas Arg-Pro is preferred with manganese, the enzyme shows an allosteric response to changes in substrate concentrations, with a Hill constant of 1.57 for Arg-Pro) [Yang 2008]; Leu-Pro + H2O -> Leu + Pro (the substrate Leu-Pro is preferred with cofactor zinc, whereas Arg-Pro is preferred with manganese, the enzyme shows an allosteric response to changes in substrate concentrations, with a Hill constant of 1.53 for Leu-Pro) [Yang 2008]; Lys-Pro + H2O -> Lys + Pro [Yang 2008, Hu 2009]; substrate specificity, dependent on the catalytic metal cation, overview, no activity with Pro-Pro, Glu-Pro, Gly-Pro, Asp-Pro, Leu-Leu-Pro, and Leu-Val-Pro, molecular modeling, overview [Yang 2008]; Phe-Pro + H2O -> Phe + Pro [Yang 2008, Hu 2009]; Val-Pro + H2O -> Val + Pro [Yang 2008, Hu 2009]; L-Arg-L-Pro + H2O -> L-Arg + L-Pro (12.0% activity compared to L-Leu-L-Pro, in the presence of 1 mM ZnCl2) [Zhang 2009]; L-Leu-L-Pro + H2O -> L-Leu + L-Pro (100% activity in the presence of 1 mM ZnCl2) [Zhang 2009]; L-Lys-L-Pro + H2O -> L-Lys + L-Pro (6.6% activity compared to L-Leu-L-Pro, in the presence of 1 mM ZnCl2) [Zhang 2009]; L-Phe-L-Pro + H2O -> L-Phe + L-Pro (23.8% activity compared to L-Leu-L-Pro, in the presence of 1 mM ZnCl2) [Zhang 2009]; L-Val-L-Pro + H2O -> L-Val + L-Pro (14.4% activity compared to L-Leu-L-Pro, in the presence of 1 mM ZnCl2) [Zhang 2009]; does not degrade L-Glu-L-Pro, Gly-L-Pro, L-Pro-L-Pro, L-Leu-L-Leu-L-Pro, L-Leu-L-Val-L-Pro, and L-Asp-L-Pro [Zhang 2009]; Arg-Pro + H2O -> Arg + Pro [Hu 2009]; Leu-Pro + H2O -> Leu + Pro [Hu 2009]; wild-type Lactococcus lactis prolidase preferably hydrolyzes Xaa-Pro dipeptides where Xaa is a hydrophobic amino acid. Anionic Glu-Pro and Asp-Pro dipeptides cannot be hydrolyzed at any observable rates, and the hydrolysis of cationic Arg-Pro and Lys-Pro dipeptides is at about one tenth of the rate of Leu-Pro, no activity with tripeptides Leu-Leu-Pro and Leu-Val-Pro, substrate specificity of wild-type and mutant enzymes, the enzyme activity depends highly on the metal ion, overview [Hu 2009]
Metals and ions in Lactococcus lactis: Mn2+ (two preferred metal cations: zinc and manganese, the substrate Leu-Pro is preferred with zinc, whereas Arg-Pro is preferred with manganese) [Yang 2008]; the substrate specificity is dependent on the catalytic metal cation, molecular modeling, overview [Yang 2008]; Zn2+ (two preferred metal cations: zinc and manganese, the substrate Leu-Pro is preferred with zinc, whereas Arg-Pro is preferred with manganese) [Yang 2008]; Zn2+ (required for optimum activity) [Zhang 2009]; Co2+ (activates, preferred metal ion) [Theriot 2009]; Mn2+ (activates) [Theriot 2009, Hu 2009]; the enzyme requires divalent cations for activity [Theriot 2009]; Zn2+ (activates) [Hu 2009]
Inhibitors (-) in Lactococcus lactis: L-Leu-L-Pro [Zhang 2009]
Ki in Lactococcus lactis: 15.3 mM for L-Leu-L-Pro (wild type enzyme, in 20 mM sodium citrate (pH 6.5), and 1 mM ZnCl2, at 50°C) [Zhang 2009]
KM in Lactococcus lactis: the recombinant enzyme shows an allosteric behaviour, overview [Yang 2008]; 1.7 mM for L-Leu-L-Pro (mutant enzyme S307G, in 20 mM sodium citrate (pH 6.5), and 1 mM ZnCl2, at 50°C) [Zhang 2009]; 8 mM for L-Leu-L-Pro (wild type enzyme, in 20 mM sodium citrate (pH 6.5), and 1 mM ZnCl2, at 50°C) [Zhang 2009]; 10.1 mM for L-Leu-L-Pro (mutant enzyme R293S/S307G, in 20 mM sodium citrate (pH 6.5), and 1 mM ZnCl2, at 50°C) [Zhang 2009]; 14.7 mM for L-Leu-L-Pro (mutant enzyme S307R, in 20 mM sodium citrate (pH 6.5), and 1 mM ZnCl2, at 50°C) [Zhang 2009]; 18 mM for L-Leu-L-Pro (mutant enzyme S307D, in 20 mM sodium citrate (pH 6.5), and 1 mM ZnCl2, at 50°C) [Zhang 2009]; 23.3 mM for L-Leu-L-Pro (mutant enzyme R293S, in 20 mM sodium citrate (pH 6.5), and 1 mM ZnCl2, at 50°C) [Zhang 2009]; kinetics of wild-type and mutant enzymes [Hu 2009]
Specific activity in Lactococcus lactis: 197.2 µmol/min/mg (purified recombinant enzyme) [Yang 2008]; 0.33 µmol/min/mg (mutant enzyme S307R, in the presence of 1 mM ZnCl2, using L-Lys-L-Pro as substrate, at 50°C) [Zhang 2009]; 0.48 µmol/min/mg (mutant enzyme S307D, in the presence of 1 mM ZnCl2, using L-Lys-L-Pro as substrate, at 50°C) [Zhang 2009]; 0.64 µmol/min/mg (mutant enzyme R293S, in the presence of 1 mM MnCl2, using L-Phe-L-Pro as substrate, at 50°C) [Zhang 2009]; 1.1 µmol/min/mg (mutant enzyme S307D, in the presence of 1 mM ZnCl2, using L-Val-L-Pro as substrate, at 50°C) [Zhang 2009]; 1.4 µmol/min/mg (mutant enzyme R293S, in the presence of 1 mM ZnCl2, using L-Phe-L-Pro as substrate, at 50°C) [Zhang 2009]; 1.4 µmol/min/mg (mutant enzyme S307D, in the presence of 1 mM MnCl2, using L-Lys-L-Pro as substrate, at 50°C) [Zhang 2009]; 1.7 µmol/min/mg (mutant enzyme S307D, in the presence of 1 mM ZnCl2, using L-Phe-L-Pro as substrate, at 50°C) [Zhang 2009]; 2 µmol/min/mg (mutant enzyme R293S, in the presence of 1 mM MnCl2, using L-Lys-L-Pro as substrate, at 50°C) [Zhang 2009]; 2.7 µmol/min/mg (mutant enzyme S307D, in the presence of 1 mM ZnCl2, using L-Arg-L-Pro as substrate, at 50°C) [Zhang 2009]; 3-3.9 µmol/min/mg (mutant enzyme R293S/S307G, in the presence of 1 mM MnCl2, using L-Val-L-Pro as substrate, at 50°C) [Zhang 2009]; 3.2 µmol/min/mg (mutant enzyme R293S, in the presence of 1 mM ZnCl2, using L-Lys-L-Pro as substrate, at 50°C) [Zhang 2009]; 3.2 µmol/min/mg (mutant enzyme S307D, in the presence of 1 mM MnCl2, using L-Phe-L-Pro as substrate, at 50°C) [Zhang 2009]; 4.3 µmol/min/mg (mutant enzyme R293S, in the presence of 1 mM ZnCl2, using L-Arg-L-Pro as substrate, at 50°C) [Zhang 2009]; 4.4 µmol/min/mg (mutant enzyme S307G, in the presence of 1 mM ZnCl2, using L-Lys-L-Pro as substrate, at 50°C) [Zhang 2009]; 4.8 µmol/min/mg (mutant enzyme R293S, in the presence of 1 mM ZnCl2, using L-Val-L-Pro as substrate, at 50°C) [Zhang 2009]; 5 µmol/min/mg (mutant enzyme R293S, in the presence of 1 mM MnCl2, using L-Val-L-Pro as substrate, at 50°C) [Zhang 2009]; 5.2 µmol/min/mg (mutant enzyme S307D, in the presence of 1 mM MnCl2, using L-Val-L-Pro as substrate, at 50°C) [Zhang 2009]; 5.3 µmol/min/mg (mutant enzyme R293S, in the presence of 1 mM MnCl2, using L-Leu-L-Pro as substrate, at 50°C) [Zhang 2009]; 5.9 µmol/min/mg (mutant enzyme R293S, in the presence of 1 mM MnCl2, using L-Arg-L-Pro as substrate, at 50°C) [Zhang 2009]; 6.2 µmol/min/mg (mutant enzyme S307R, in the presence of 1 mM MnCl2, using L-Phe-L-Pro as substrate, at 50°C) [Zhang 2009]
Specific activity in Lactococcus lactis: 7 µmol/min/mg (mutant enzyme R293S/S307G, in the presence of 1 mM ZnCl2, using L-Phe-L-Pro as substrate, at 50°C) [Zhang 2009]; 7.8 µmol/min/mg (mutant enzyme S307G, in the presence of 1 mM ZnCl2, using L-Arg-L-Pro as substrate, at 50°C) [Zhang 2009]; 8.2 µmol/min/mg (mutant enzyme S307R, in the presence of 1 mM ZnCl2, using L-Arg-L-Pro as substrate, at 50°C) [Zhang 2009]; 8.9 µmol/min/mg (mutant enzyme S307R, in the presence of 1 mM MnCl2, using L-Lys-L-Pro as substrate, at 50°C) [Zhang 2009]; 9.6 µmol/min/mg (mutant enzyme S307G, in the presence of 1 mM MnCl2, using L-Lys-L-Pro as substrate, at 50°C) [Zhang 2009]; 9.6 µmol/min/mg (mutant enzyme S307G, in the presence of 1 mM MnCl2, using L-Phe-L-Pro as substrate, at 50°C) [Zhang 2009]; 10.6 µmol/min/mg (mutant enzyme S307R, in the presence of 1 mM ZnCl2, using L-Val-L-Pro as substrate, at 50°C) [Zhang 2009]; 11.6 µmol/min/mg (mutant enzyme S307D, in the presence of 1 mM MnCl2, using L-Arg-L-Pro as substrate, at 50°C) [Zhang 2009]; 11.9 µmol/min/mg (mutant enzyme S307R, in the presence of 1 mM ZnCl2, using L-Phe-L-Pro as substrate, at 50°C) [Zhang 2009]; 12.4 µmol/min/mg (mutant enzyme S307G, in the presence of 1 mM ZnCl2, using L-Phe-L-Pro as substrate, at 50°C) [Zhang 2009]; 12.8 µmol/min/mg (mutant enzyme S307G, in the presence of 1 mM ZnCl2, using L-Val-L-Pro as substrate, at 50°C) [Zhang 2009]; 13.4 µmol/min/mg (mutant enzyme R293S/S307G, in the presence of 1 mM MnCl2, using L-Phe-L-Pro as substrate, at 50°C) [Zhang 2009]; 13.6 µmol/min/mg (mutant enzyme R293S/S307G, in the presence of 1 mM ZnCl2, using L-Lys-L-Pro as substrate, at 50°C) [Zhang 2009]; 18.4 µmol/min/mg (mutant enzyme S307R, in the presence of 1 mM MnCl2, using L-Val-L-Pro as substrate, at 50°C) [Zhang 2009]; 22.7 µmol/min/mg (mutant enzyme R293S/S307G, in the presence of 1 mM MnCl2, using L-Leu-L-Pro as substrate, at 50°C) [Zhang 2009]; 25.6 µmol/min/mg (mutant enzyme S307D, in the presence of 1 mM MnCl2, using L-Leu-L-Pro as substrate, at 50°C) [Zhang 2009]; 27.3 µmol/min/mg (wild type enzyme, in the presence of 1 mM MnCl2, using L-Lys-L-Pro as substrate, at 50°C) [Zhang 2009]; 27.6 µmol/min/mg (mutant enzyme R293S/S307G, in the presence of 1 mM MnCl2, using L-Lys-L-Pro as substrate, at 50°C) [Zhang 2009]; 30.9 µmol/min/mg (wild type enzyme, in the presence of 1 mM ZnCl2, using L-Lys-L-Pro as substrate, at 50°C) [Zhang 2009]; 31.5 µmol/min/mg (mutant enzyme S307D, in the presence of 1 mM ZnCl2, using L-Leu-L-Pro as substrate, at 50°C) [Zhang 2009]
Specific activity in Lactococcus lactis: 32.3 µmol/min/mg (mutant enzyme R293S/S307G, in the presence of 1 mM ZnCl2, using L-Arg-L-Pro as substrate, at 50°C) [Zhang 2009]; 32.7 µmol/min/mg (mutant enzyme S307G, in the presence of 1 mM MnCl2, using L-Val-L-Pro as substrate, at 50°C) [Zhang 2009]; 36.9 µmol/min/mg (mutant enzyme S307G, in the presence of 1 mM MnCl2, using L-Leu-L-Pro as substrate, at 50°C) [Zhang 2009]; 42.3 µmol/min/mg (mutant enzyme S307R, in the presence of 1 mM MnCl2, using L-Arg-L-Pro as substrate, at 50°C) [Zhang 2009]; 46.7 µmol/min/mg (mutant enzyme R293S/S307G, in the presence of 1 mM ZnCl2, using L-Val-L-Pro as substrate, at 50°C) [Zhang 2009]; 48.3 µmol/min/mg (mutant enzyme R293S/S307G, in the presence of 1 mM MnCl2, using L-Arg-L-Pro as substrate, at 50°C) [Zhang 2009]; 53.7 µmol/min/mg (mutant enzyme S307G, in the presence of 1 mM MnCl2, using L-Arg-L-Pro as substrate, at 50°C) [Zhang 2009]; 56.2 µmol/min/mg (wild type enzyme, in the presence of 1 mM ZnCl2, using L-Arg-L-Pro as substrate, at 50°C) [Zhang 2009]; 64.9 µmol/min/mg (mutant enzyme R293S, in the presence of 1 mM ZnCl2, using L-Leu-L-Pro as substrate, at 50°C) [Zhang 2009]; 67.7 µmol/min/mg (wild type enzyme, in the presence of 1 mM ZnCl2, using L-Val-L-Pro as substrate, at 50°C) [Zhang 2009]; 78.2 µmol/min/mg (mutant enzyme R293S/S307G, in the presence of 1 mM ZnCl2, using L-Leu-L-Pro as substrate, at 50°C) [Zhang 2009]; 81.8 µmol/min/mg (mutant enzyme S307G, in the presence of 1 mM ZnCl2, using L-Leu-L-Pro as substrate, at 50°C) [Zhang 2009]; 87.8 µmol/min/mg (mutant enzyme S307R, in the presence of 1 mM ZnCl2, using L-Leu-L-Pro as substrate, at 50°C) [Zhang 2009]; 100.8 µmol/min/mg (mutant enzyme S307R, in the presence of 1 mM MnCl2, using L-Leu-L-Pro as substrate, at 50°C) [Zhang 2009]; 111.4 µmol/min/mg (wild type enzyme, in the presence of 1 mM ZnCl2, using L-Phe-L-Pro as substrate, at 50°C) [Zhang 2009]; 159.7 µmol/min/mg (wild type enzyme, in the presence of 1 mM MnCl2, using L-Val-L-Pro as substrate, at 50°C) [Zhang 2009]; 166.1 µmol/min/mg (wild type enzyme, in the presence of 1 mM MnCl2, using L-Phe-L-Pro as substrate, at 50°C) [Zhang 2009]; 234.5 µmol/min/mg (wild type enzyme, in the presence of 1 mM MnCl2, using L-Leu-L-Pro as substrate, at 50°C) [Zhang 2009]; 463.7 µmol/min/mg (wild type enzyme, in the presence of 1 mM MnCl2, using L-Arg-L-Pro as substrate, at 50°C) [Zhang 2009]; 468.7 µmol/min/mg (wild type enzyme, in the presence of 1 mM ZnCl2, using L-Leu-L-Pro as substrate, at 50°C) [Zhang 2009]

References:
[Ghosh 1998] Ghosh, M.; Grunden, A.M.; Dunn, D.M.; Weiss, R.; Adams, M.W.W. Characterization of native and recombinant forms of an unusual cobalt-dependent proline dipeptidase (prolidase) from the hyperthermophilic archaeon Pyrococcus furiosus (1998), J. Bacteriol., 180, 4781-4789.
[Willingham 2001] Willingham, K.; Maher, M.J.; Grunden, A.M.; Ghosh, M.; Adams, M.W.; Freeman, H.C.; Guss, J.M. Crystallization and characterization of the prolidase from Pyrococcus furiosus (2001), Acta Crystallogr. Sect. D, 57, 428-430.
[Maher 2004] Maher, M.J.; Ghosh, M.; Grunden, A.M.; Menon, A.L.; Adams, M.W.; Freeman, H.C.; Guss, J.M. Structure of the prolidase from Pyrococcus furiosus (2004), Biochemistry, 43, 2771-2783.
[Du 2005] Du, X.; Tove, S.; Kast-Hutcheson, K.; Grunden, A.M. Characterization of the dinuclear metal center of Pyrococcus furiosus prolidase by analysis of targeted mutants (2005), FEBS Lett., 579, 6140-6146.
[Lupi 2008] Lupi, A.; Tenni, R.; Rossi, A.; Cetta, G.; Forlino, A. Human prolidase and prolidase deficiency: an overview on the characterization of the enzyme involved in proline recycling and on the effects of its mutations (2008), Amino Acids, 35, 739-752.
[Yang 2008] Yang, S.I.; Tanaka, T. Characterization of recombinant prolidase from Lactococcus lactis - changes in substrate specificity by metal cations, and allosteric behavior of the peptidase (2008), FEBS J., 275, 271-280.
[Zhang 2009] Zhang, G.; Chen, J.A.; Tanaka, T. Deregulation of allosteric response of Lactococcus lactis prolidase and its effects on enzyme activity (2009), Biochim. Biophys. Acta, 1794, 968-975.
[Theriot 2009] Theriot, C.M.; Tove, S.R.; Grunden, A.M. Biotechnological applications of recombinant microbial prolidases (2009), Adv. Appl. Microbiol., 68, 99-132.
[Theriot 2010b] Theriot, C.M.; Du, X.; Tove, S.R.; Grunden, A.M. Improving the catalytic activity of hyperthermophilic Pyrococcus prolidases for detoxification of organophosphorus nerve agents over a broad range of temperatures (2010), Appl. Microbiol. Biotechnol., 87, 1715-1726.
[Hu 2009] Hu, K.; Tanaka, T. S1 site residues of Lactococcus lactis prolidase affect substrate specificity and allosteric behaviour (2009), Biochim. Biophys. Acta, 1794, 1715-1724.
[Are 2018] Are, V.; Kumar, A.; Goyal, V.; Gotad, S.; Ghosh, B.; Gadre, R.; Jamdar, S.; Makde, R. Structures and activities of widely conserved small prokaryotic aminopeptidases-P clarify classification of M24B peptidases (2018), Proteins, 87, 212-225 .